MNXR186719: phycocyanobilin:ferredoxin oxidoreductase

Reaction: 6 H(+) + biliverdin IXalpha + 4 Reduced-ferredoxins = 4 Oxidized-ferredoxins + (3Z)-Phycocyanobilin
Mass and charge balanced.
Compounds:
- H(+) (MNXM1; mnx:PROTON), H, charge 1, SMILES [H+]
- biliverdin IXalpha (MNXM416; chebi:57991), C33H32N4O6, charge -2, SMILES C=CC1=C(C)/C(=C/C2=N/C(=C\C3=C(CCC(=O)[O-])C(C)=C(/C=C4\NC(=O)C(C)=C4C=C)N3)C(CCC(=O)[O-])=C2C)NC1=O
- Reduced-ferredoxins (MNXM681091; seedM:cpd28082), Fe2S2*8, charge 5, SMILES [*][*][Fe+2]1([*][*])S[Fe+3]([*][*])([*][*])S1
- Oxidized-ferredoxins (MNXM588581; seedM:cpd27757), Fe2S2*8, charge 6, SMILES [*][*][Fe+3]1([*][*])S[Fe+3]([*][*])([*][*])S1
- (3Z)-Phycocyanobilin (MNXM733826; keggC:C05786), C33H38N4O6, charge 0, SMILES C/C=C1C(=C\C2=C(C)C(CCC(=O)O)=C(/C=C3\N=C(/C=C4\NC(=O)C(CC)=C4C)C(C)=C3CCC(=O)O)N2)\NC(=O)[C@@H]\1C
EC numbers: 1.3.7.5 (phycocyanobilin:ferredoxin oxidoreductase)

The same reaction in each source database:
- ModelSEED rxn46161: (3Z)-Phycocyanobilin + 4 Oxidized-ferredoxins = 4 H+ + Biliverdin + 4 Reduced-ferredoxins
